# UxuR regulon

Organism: Lactobacillus brevis ATCC 367
Source: RegPrecise 3
Regulator type: Transcription factor
Regulation mode: repressor
Size: 8 genes in 3 operons
Method: comparative genomics reconstruction; positions are relative to the first gene's start codon

Regulated operons:
- uidB-uxaC. Site: ATAGCTTATATATCAGTTTT at -119 (score 6.7). Genes: uidB (LVIS_0136): Predicted oligogalacturonide transporter; uxaC (LVIS_0135): Uronate isomerase (EC 5.3.1.12).
- aglX-bglX. Site: AAAACTGATATATAAGCTAT at -259 (score 6.7). Genes: aglX (LVIS_0137): Alpha-glucosidase, predicted; bglX (LVIS_0138): Beta-galactosidase/glucuronidase.
- uxuB-yqhA-pgmX-pgdH. Site: AATACTGATATATAAGTTAT at -86 (score 6.6). Genes: uxuB (LVIS_0139): D-mannonate oxidoreductase (EC 1.1.1.57); yqhA (LVIS_0140): Predicted aldose epimerase; pgmX (LVIS_0141): Predicted phosphoglycerate mutase; pgdH (LVIS_0142): Predicted 3-phosphoglycerate dehydrogenase.

Biological process: Glucuronate utilization; Galacturonate utilization
Regulator family: GntR/Others
Regulator locus tag: LVIS_0145
Regulog: UxuR - Lactobacillaceae
